Pathway figure: Beta-lactamase production is the most important mechanism by which Gram-negative bacteria develop resistance to Beta-lactam antibiotics, such as penicillins, cephalosporins, and carbapenems
Paper: Kinetic Crystallography by Raman Microscopy. Paul R. Carey, et al. Biochim Biophys Acta. ;1814(6):742-749. PMC3043155, F3

Caption: β-lactamase production is the most important mechanism by which Gram-negative bacteria develop resistance to β-lactam antibiotics, such as penicillins, cephalosporins, and carbapenems. These enzymes hydrolyze the β-lactam ring, which inactivates the antibacterial properties of the molecule (, top) [, ]. As a result, bacterial infections are often treated with two drugs: one such as a penicillin to inhibit bacterial cell wall synthesis and a second drug to inhibit the β-lactamases produced by the bacteria, thereby preventing the hydrolysis of penicillin. There are three β-lactamase inhibitors approved for clinical use: clavulanic acid, sulbactam, and tazobactam (, bottom). Unlike β-lactam antibiotics, which are rapidly hydrolyzed by the β-lactamase, the acyl-enzyme formed by β-lactamase inhibitors chemically rearranges to form a transiently inhibited complex (). Following acylation, the thiazolidinium ring of tazobactam or sulbactam or the oxazolidinium ring of clavulanic acid opens to give a reactive imine (species 1, ). The reactive imine can then participate in a number of transformations. The most likely process is hydrolytic deacylation of the imine acyl-enzyme, leading to free enzyme. The second most likely pathway is formation of a transiently inhibited enzyme in which the imine acyl-enzyme tautomerizes to yield a more stable cis- or trans-enamine (species 2 and 3, ). Finally, another form of inhibition arises from attack on the reactive imine by a second enzymatic nucleophile, S130, to form a cross-linked species in the active site that can degrade to an irreversibly-bound acrylate-like species (species 4, ).
